MNXR149705: acyl-CoA:sn-glycerol-3-phosphate 2-O-acyltransferase

Reaction: sn-glycerol 3-phosphate + Acyl-CoA = CoA + a 2-acyl-sn-glycerol 3-phosphate
Not balanced or not checked.
Compounds:
- sn-glycerol 3-phosphate (MNXM66; chebi:57597), C3H7O6P, charge -2, SMILES O=P([O-])([O-])OC[C@H](O)CO
- Acyl-CoA (MNXM729259; keggC:C00040), C22H35N7O17P3S*, charge 0, SMILES [*]C(=O)SCCNC(=O)CCNC(=O)[C@H](O)C(C)(C)COP(=O)(O)OP(=O)(O)OC[C@H]1O[C@@H](N2C=NC3=C2N=CN=C3N)[C@H](O)[C@@H]1OP(=O)(O)O
- CoA (MNXM727276; chebi:57287), C21H32N7O16P3S, charge -4, SMILES CC(C)(COP(=O)([O-])OP(=O)([O-])OC[C@H]1O[C@@H](N2C=NC3=C2N=CN=C3N)[C@H](O)[C@@H]1OP(=O)([O-])[O-])[C@@H](O)C(=O)NCCC(=O)NCCS
- a 2-acyl-sn-glycerol 3-phosphate (MNXM729349; chebi:64982), C4H6O7P*, charge -2, SMILES [*]C(=O)O[C@H](CO)COP(=O)([O-])[O-]
EC numbers: 2.3.1.198 (glycerol-3-phosphate 2-O-acyltransferase)

The same reaction in each source database:
- KEGG R06872 (acyl-CoA:sn-glycerol-3-phosphate 2-O-acyltransferase): sn-Glycerol 3-phosphate + Acyl-CoA <=> 2-Acyl-sn-glycerol 3-phosphate + CoA
